Organism: Homo sapiens
Source: DisGeNet, disease

Members (9):
1. CALCA, ESR1, FHL5, HTR2A, LRP1, PRDM16, SUGCT, TGFBR2, TRPM8

Category: Hemicrania migraine